Glycolysis in Shigella flexneri serotype 5b (strain 8401)

Class: Carbohydrate degradation

Sub-pathway: D-glyceraldehyde 3-phosphate and glycerone phosphate from D-glucose
Step 2 of 4: Glucose-6-phosphate isomerase, gene pgi (SFV_4188), UniProt Q0SXP3, EC 5.3.1.9
  alpha-D-glucose 6-phosphate = beta-D-fructose 6-phosphate [RHEA:11816]
  Location: Cytoplasm
  Evidence for the pathway: by sequence model

Sub-pathway: D-glyceraldehyde 3-phosphate from glycerone phosphate
Step 1 of 1: Triosephosphate isomerase, gene tpiA (SFV_3575), UniProt Q0SZA9, EC 5.3.1.1
  D-glyceraldehyde 3-phosphate = dihydroxyacetone phosphate [RHEA:18585]
  Location: Cytoplasm
  Function: Involved in the gluconeogenesis. Catalyzes stereospecifically the conversion of dihydroxyacetone phosphate (DHAP) to D-glyceraldehyde-3-phosphate (G3P).
  Evidence for the pathway: by sequence model

Sub-pathway: pyruvate from D-glyceraldehyde 3-phosphate
Step 2 of 5: Phosphoglycerate kinase, gene pgk (SFV_2972), UniProt Q0T0X4, EC 2.7.2.3
  (2R)-3-phosphoglycerate + ATP = (2R)-3-phospho-glyceroyl phosphate + ADP [RHEA:14801]
  Location: Cytoplasm
  Evidence for the pathway: by sequence model
Step 3 of 5: 2,3-bisphosphoglycerate-dependent phosphoglycerate mutase, gene gpmA (SFV_0585), UniProt Q0T6Y5, EC 5.4.2.11
  (2R)-2-phosphoglycerate = (2R)-3-phosphoglycerate [RHEA:15901]
  Function: Catalyzes the interconversion of 2-phosphoglycerate and 3-phosphoglycerate.
  Evidence for the pathway: by sequence model
Step 3 of 5: Probable phosphoglycerate mutase GpmB, gene gpmB (SFV_4429), UniProt Q0SX17, EC 5.4.2.-
  (2R)-2-phosphoglycerate = (2R)-3-phosphoglycerate [RHEA:15901]
  Evidence for the pathway: by sequence model
Step 4 of 5: Enolase, gene eno (SFV_2676), UniProt Q0T1P7, EC 4.2.1.11
  (2R)-2-phosphoglycerate = phosphoenolpyruvate + H2O [RHEA:10164]
  Cofactors: Mg(2+)
  Location: Cytoplasm. Secreted. Cell surface
  Function: Catalyzes the reversible conversion of 2-phosphoglycerate (2-PG) into phosphoenolpyruvate (PEP). It is essential for the degradation of carbohydrates via glycolysis.
  Evidence for the pathway: by sequence model
